RHEA:62072: D-galactose 6-phosphate + NADP(+) = 6-phospho-D-galactono-1,5-lactone + NADPH + H(+)

Left side:
- D-galactose 6-phosphate [D-galactopyranose 6-phosphate(2−)]: CHEBI:91004; formula C6H11O9P, charge -2; SMILES O=P([O-])([O-])OC[C@H]1OC(O)[C@H](O)[C@@H](O)[C@H]1O
- NADP(+) [NADP(3−)]: CHEBI:58349; formula C21H25N7O17P3, charge -3; SMILES NC(=O)c1ccc[n+]([C@@H]2O[C@H](COP(=O)([O-])OP(=O)([O-])OC[C@H]3O[C@@H](n4cnc5c(N)ncnc54)[C@H](OP(=O)([O-])[O-])[C@@H]3O)[C@@H](O)[C@H]2O)c1
Right side:
- 6-phospho-D-galactono-1,5-lactone [6-O-phosphonato-D-galactono-1,5-lactone(2−)]: CHEBI:145419; formula C6H9O9P, charge -2; SMILES O=C1O[C@H](COP(=O)([O-])[O-])[C@H](O)[C@H](O)[C@H]1O
- NADPH [NADPH(4−)]: CHEBI:57783; formula C21H26N7O17P3, charge -4; SMILES NC(=O)C1=CN([C@@H]2O[C@H](COP(=O)([O-])OP(=O)([O-])OC[C@H]3O[C@@H](n4cnc5c(N)ncnc54)[C@H](OP(=O)([O-])[O-])[C@@H]3O)[C@@H](O)[C@H]2O)C=CC1
- H(+) [hydron]: CHEBI:15378; formula H, charge 1; SMILES [H+]
Reaction SMILES (left to right): O=P([O-])([O-])OC[C@H]1OC(O)[C@H](O)[C@@H](O)[C@H]1O.NC(=O)C1=CC=C[N+]([C@@H]2O[C@H](COP(=O)([O-])OP(=O)([O-])OC[C@H]3O[C@@H](N4C=NC5=C4N=CN=C5N)[C@H](OP(=O)([O-])[O-])[C@@H]3O)[C@@H](O)[C@H]2O)=C1>>O=C1O[C@H](COP(=O)([O-])[O-])[C@H](O)[C@H](O)[C@H]1O.NC(=O)C1=CN([C@@H]2O[C@H](COP(=O)([O-])OP(=O)([O-])OC[C@H]3O[C@@H](N4C=NC5=C4N=CN=C5N)[C@H](OP(=O)([O-])[O-])[C@@H]3O)[C@@H](O)[C@H]2O)C=CC1.[H+]
Status: approved, chemically balanced.
Gene Ontology function: GO:0004090 carbonyl reductase (NADPH) activity
Specific form of: an aldopyranose + NADP(+) = aldono-1,5-lactone + NADPH + H(+) (RHEA:36587)

Enzymes curated in Swiss-Prot (3 proteins, 3 organisms):
- Homo sapiens (Human): H6PD, GDH/6PGL endoplasmic bifunctional protein (O95479; physiological direction left-to-right; experimental; PMID:12858176)
- Mus musculus (Mouse): H6pd, GDH/6PGL endoplasmic bifunctional protein (Q8CFX1; physiological direction left-to-right; experimental; PMID:12831846, PMID:4169027)
- Oryctolagus cuniculus (Rabbit): H6PD, GDH/6PGL endoplasmic bifunctional protein (P56201; physiological direction left-to-right; by similarity)

Literature: PMID:4169027, PMID:12831846
